Icalcaprant (USAN/INN)
KEGG drug D13002

Properties:
Formula: C23H26N4O3
Exact mass: 406.2005
Mol weight: 406.48

Efficacy:
Antidepressant, Opioid receptor antagonist

Targets:
OPRK1

Pathways of the targets:
Neuroactive ligand-receptor interaction (hsa04080)

Class:
Analgesic
DG01586  Opioid receptor antagonist

Classification:
Drug groups > Analgesic > DG01586  Opioid receptor antagonist
Target-based classification of drugs > G Protein-coupled receptors > Rhodopsin family > Opioid > OPRK1

Comment:
Treatment of major depressive disorder

Cross-references:
CAS: 2227384-17-8
PubChem: 504099518
